Reaction: 2-oxoglutaramate + L-methionine S-oxide = 4-Methylsulfinyl-2-oxobutanoate + L-glutamine
Not balanced or not checked.
Compounds:
- 2-oxoglutaramate (MNXM1091725; chebi:16769), C5H6NO4, charge -1, SMILES NC(=O)CCC(=O)C(=O)[O-]
- L-methionine S-oxide (MNXM1364200; chebi:17016), C5H11NO3S, charge 0, SMILES CS(=O)CC[C@H](N)C(=O)O
- 4-Methylsulfinyl-2-oxobutanoate (MNXM166418; sabiorkM:25289)
- L-glutamine (MNXM37; chebi:58359), C5H10N2O3, charge 0, SMILES NC(=O)CC[C@H]([NH3+])C(=O)[O-]

The same reaction in each source database:
- SABIO-RK: 2-Oxoglutaramate + L-Methionine S-oxide = L-Glutamine + 4-Methylsulfinyl-2-oxobutanoate

Names: glutamine--pyruvate transaminase
EC numbers: 2.6.1.15 (glutamine--pyruvate transaminase)
Source identifiers: SABIO-RK 10369
MetaNetX MNXR129656
